Biosynthesis of notoamide F, (+)-semivioxanthin, waikikiamide B, waikikiamide C and 2 more in Aspergillus sp. FM242

Organism: Aspergillus sp. FM242 (NCBI taxon 2741095)
Biosynthetic class: PKS
Locus: MT457561.1, positions 1-46989
Annotation: completeness unknown, quality questionable.

Compounds
- notoamide F: SMILES CC1(C=CC2=C(O1)C=CC3=C2NC4=C3[C@@H]([C@]56[C@H](C4(C)C)C[C@@]7(CCCN7C5=O)C(=O)N6)OC)C; database ids npatlas:NPA009414, pubchem:25180710
- (+)-semivioxanthin: SMILES C[C@@H]1CC2=CC3=CC(=CC(=C3C(=C2C(=O)O1)O)O)OC; database ids pubchem:194344
- waikikiamide B: SMILES COC1=CC2=CC3=C(C(=O)O[C@H](C)C3)C(O)=C2C2=C1[C@H]1[C@@]3(O2)C(=NC2=C3C=CC3=C2C=CC(C)(C)O3)C(C)(C)[C@@H]2C[C@]34CCCN3C(=O)[C@@]21NC4=O; database ids npatlas:NPA032307
- waikikiamide C: SMILES CO[C@H]1C2=C(N(O)C3=C2C=CC2=C3[C@@H](OC)[C@H](ON3C(=O)[C@@]4(C[C@@]56NC(=O)[C@]7(CCCN7C5=O)C[C@H]6C4(C)C)C4=C3C3=C(C=C4)OC(C)(C)C=C3)C(C)(C)O2)C(C)(C)[C@@H]2C[C@]34CCCN3C(=O)[C@]12NC4=O; database ids npatlas:NPA032308
- notoamide A: SMILES CC1(C=CC2=C(O1)C=CC3=C2N(C(=O)[C@@]34C[C@]56[C@H](C4(C)C)C[C@@]7(CCCN7C5=O)C(=O)N6)O)C; database ids npatlas:NPA004681
- waikikiamide A: SMILES COC1=CC2=CC3=C(C(=O)O[C@H](C)C3)C(O)=C2C2=C1[C@H]1[C@@]3(O2)C(=[N+]([O-])C2=C3C=CC3=C2C=CC(C)(C)O3)C(C)(C)[C@@H]2C[C@]34CCCN3C(=O)[C@@]21NC4=O; database ids npatlas:NPA032306

Genes, in cluster order
- QKG86299.1 (1427 aa, - strand): ubiquitin carbon terminal hydrolase
- QKG86300.1 (71 aa, + strand): cold shock protein. predicted role: regulatory
- NotD (QKG86301.1; 617 aa, - strand): FAD/FMN oxidoreductase. predicted role: biosynthetic, additional
- NotC (QKG86302.1; 429 aa, - strand): normal prenyltransferase. predicted role: biosynthetic; domains dmat
- NotB (QKG86303.1; 453 aa, - strand): flavin monooxygenase. predicted role: other
- NotA (QKG86304.1; 344 aa, + strand): NmrA family protein. predicted role: other
- QKG86305.1 (386 aa, + strand): capsule polysaccharide biosynthesis protein
- NotE (QKG86306.1; 2252 aa, + strand): non-ribosomal peptide synthetase. predicted role: biosynthetic; domain order AMP-binding - PCP - Condensation_DCL - AMP-binding - PCP - Condensation_DCL
- NotF (QKG86307.1; 451 aa, - strand): reverse prenyltransferase. predicted role: biosynthetic; domains dmat
- NotG (QKG86308.1; 539 aa, - strand): NotG. predicted role: biosynthetic, additional; domains p450
- NotH (QKG86309.1; 489 aa, + strand): NotH. predicted role: biosynthetic, additional; domains p450
- NotI (QKG86310.1; 435 aa, + strand): FAD binding domain protein. predicted role: other
- NotJ (QKG86311.1; 369 aa, - strand): NotJ
- WaiA1 (QKG86312.1; 867 aa, - strand): lysophospholipid acyltransferase
- WaiA2 (QKG86313.1; 384 aa, - strand): hypothetical protein
- WaiB (QKG86314.1; 108 aa, + strand): ribosomal protein L31
- WaiC (QKG86315.1; 740 aa, - strand): hypothetical protein
- WaiD (QKG86316.1; 497 aa, + strand): WaiD. predicted role: biosynthetic, additional; domains p450

References: PMID 32433885, doi:10.1021/acs.orglett.0c01411